Gtpbp6: innate immunity interactions
Curated in InnateDB. Organism: Mus musculus.

Complex of 291 interactors (physical association; G3bp1 rna, Mug1 rna, Sepsecs rna, Kif24 rna, Rtn3 rna, Tmem210 rna, Bpifb5 rna, Bcas1 rna, Mamld1 rna, 4933411K16Rik rna, Mfge8 rna, Tead3 rna, Cope rna, P4htm rna, Dnttip1 rna, Rab11fip2 rna, Dnajc10 rna, Src rna, Fbxo28 rna, Fstl4 rna, Mrpl15 rna, Zc3h10 rna, Mob3b rna, Mt4 rna, Bdkrb1 rna, Hmox1 rna, 6030452D12Rik rna, Ubr3 rna, Ikbke rna, Ctnna1 rna, Dcaf7 rna, Kndc1 rna, Camk1g rna, Dcaf5 rna, Hira rna, Ranbp2 rna, Kpnb1 rna, Mink1 rna, BC025446 rna, 1700019G17Rik rna, Ddx17 rna, Taar9 rna, Pgf rna, Mapk8ip2 rna, Rps2 rna, Slc25a4 rna, Chid1 rna, Slc25a1 rna, Pycrl rna, Tmprss3 rna, Gm6460 rna, Draxin rna, Tnxb rna, Fus rna, Rangap1 rna, Stk17b rna, Gtpbp6 rna, Fgfr4 rna, Miox rna, 2310061C15Rik rna, Tnrc6c rna, Nlrc5 rna, Epn1 rna, Dlst rna, Neu1 rna, Asb13 rna, Rere rna, Luc7l2 rna, Srsf1 rna, Ccnc rna, Ebf4 rna, Chd4 rna, Mknk2 rna, Hadh rna, Scarf2 rna, 2310036O22Rik rna, Acsf2 rna, Cxcr4 rna, Ddi2 rna, Mtch2 rna, Zfp692 rna, Ifngr2 rna, March6 rna, Rundc3a rna, Snhg3 rna, Kpna2 rna, Sox15 rna, BC005537 rna, Hdac10 rna, Pcsk7 rna, Npm3 rna, Pfkl rna, Gabarap rna, Serpina10 rna, Ddx51 rna, Sdk2 rna, Csnk1g2 rna, Pi4ka rna, Rnf115 rna, Sumo3 rna, Gnpat rna, Masp2 rna, Tbrg4 rna, Vamp2 rna, Sdf2l1 rna, Alg9 rna, Cth rna, Parvg rna, Tssk5 rna, Sh3rf1 rna, Zranb2 rna, Sec24c rna, Recql5 rna, Psmd6 rna, Parl rna, Rsl24d1 rna, Rnf5 rna, Mdn1 rna, Rab4b rna, Rexo1 rna, Thumpd3 rna, Atp13a2 rna, Pou2af1 rna, Timm23 rna, Chd3 rna, Tmbim6 rna, Ifrd2 rna, Srsf5 rna, Gnas rna, Smg5 rna, Hnrnpab rna, Mal rna, Pex19 rna, Srpr rna, Rnf4 rna, Olfr1163 rna, Traf2 rna, Bap1 rna, Aspa rna, Shisa5 rna, Acaca rna, Ddx50 rna, Olfr684 rna, Rbx1 rna, Coq6 rna, Dtnb rna, Eif4g1 rna, Morc2a rna, Opn5 rna, Anapc2 rna, Lrrc33 rna, Rabggtb rna, Pdia6 rna, Tcf3 rna, Glt8d1 rna, Wdr61 rna, Inhbb rna, Adnp2 rna, Ilf3 rna, Ubp1 rna, Ranbp3 rna, R3hdm1 rna, Mcm7 rna, Xrn2 rna, Hiat1 rna, Mcm4 rna, Pa2g4 rna, P2rx4 rna, Dand5 rna, Slc29a1 rna, Elovl1 rna, Ccna2 rna, Rbm38 rna, Dtymk rna, Appbp2 rna, ORF61 rna, Mef2d rna, Mkrn1 rna, Tkt rna, Ddx49 rna, Dgkz rna, Amy1 rna, Nat10 rna, Ankzf1 rna, Cabin1 rna, Ptp4a2 rna, Lactb2 rna, Pml rna, Imp3 rna, Polr2d rna, Bst2 rna, Emd rna, 2010204K13Rik rna, D4Wsu53e rna, Lrrc71 rna, Rcl1 rna, Arhgap23 rna, Ahcy rna, Bhlhe40 rna, Cyb5r1 rna, Bag3 rna, Ivns1abp rna, Lphn1 rna, Ak2 rna, Spcs3 rna, Tug1 rna, Nedd8 rna, B4galt1 rna, Pitpnm2 rna, 2410001C21Rik rna, Actc1 rna, Rasal1 rna, Rnf123 rna, TDPOZ1 rna, 1300001I01Rik rna, Xrcc6bp1 rna, Rer1 rna, Cyb5b rna, Pcnp rna, Stmn1 rna, Nup62 rna, Gna11 rna, Ncapd2 rna, Dpp7 rna, Vipas39 rna, Arfgap1 rna, Cd72 rna, Mll2 rna, Klhdc2 rna, Mll3 rna, Rmnd1 rna, 2810008D09Rik rna, Wdr77 rna, Slc35c2 rna, Tlk2 rna, Pdcd6 rna, Irf3 rna, Rgl2 rna, Rrnad1 rna, Clk1 rna, BC005624 rna, Zcchc17 rna, Fermt3 rna, Dync1li1 rna, Ing4 rna, Ace rna, Mettl22 rna, Tef rna, Dnaja3 rna, Pafah1b3 rna, Pdcd11 rna, Atp2a1 rna, Sall1 rna, Ctsa rna, Atg4d rna, Rbm6 rna, Slc25a12 rna, Psmb7 rna, Dctn2 rna, Ino80 rna, Chtop rna, Fbxl3 rna, Bmi1 rna, Csnk1d rna, Arl1 rna, Clcn4-2 rna, Tuba3a rna, Oxct1 rna, Trim25 rna, Tbc1d23 rna, Pnp rna, Mbtd1 rna, Trim11 rna, Akt3 rna, Kif1c rna, Prpsap1 rna, Smap2 rna, Larp1 rna, Olfr456 rna, Supt4h1 rna, Spata2 rna, Uhrf1bp1l rna, Sae1 rna). rna immunoprecipitation, B cell, spleen, PMID 23553835